Curated chemical-gene interactions, Comparative Toxicogenomics Database
Organism: Chrysemys picta

Interactions in context:
- the compound inhibits the reaction [[6-fluorotestosterone co-treated with Norgestrel] binds to and results in increased activity of AR protein] (PMID 33049310)
- the compound binds to and affects the activity of ESR1 protein (PMID 33049310)

Compound: Cyproterone Acetate (MeSH D017373)
